Target: histone deacetylase 2
Class: enzyme
Family: Histone deacetylases (HDACs)
Genes: human HDAC2; mouse Hdac2; rat Hdac2

Ligands:
- Approved drug: belinostat (inhibitor, inhibition, non-selective; pKi 9.1; human; PMID 20139990)
- Approved drug: belinostat (inhibitor, inhibition, non-selective; pEC50 6.9; human; PMID 17868033)
- Approved drug: entinostat (inhibitor, inhibition; pKi 7.2; human; PMID 20139990)
- Approved drug: entinostat (inhibitor, inhibition; pEC50 5.9; human; PMID 17868033)
- Approved drug: givinostat (inhibitor, inhibition, non-selective; pKi 8.5; human; PMID 20139990)
- Approved drug: givinostat (inhibitor, inhibition, non-selective; pEC50 7.2; human; PMID 17868033)
- Approved drug: panobinostat (inhibitor, inhibition; pEC50 8.5; human; PMID 17868033)
- Approved drug: romidepsin (inhibitor, inhibition; pKi 10.4; human; PMID 20139990)
- Approved drug: vorinostat (inhibitor, inhibition; pKi 8.8; human; PMID 20139990)
- ACY-738 (inhibitor, inhibition; pIC50 6.9; human; PMID 23954848)
- BML-281 (inhibitor, inhibition; pIC50 6.6; human; PMID 18642892)
- CHR-3996 (inhibitor, inhibition; pIC50 8.4; human; PMID 21080647)
- CUDC-101 (inhibitor, inhibition, non-selective; pIC50 7.9; human; PMID 20143778)
- KA1010 (inhibitor, inhibition; pIC50 5.8; human; PMID 27222932)
- apicidin (inhibitor, inhibition; pKi 9.9; human; PMID 20139990)
- apicidin (inhibitor, inhibition; pEC50 6.9; human; PMID 17868033)
- butyric acid (inhibitor, inhibition; pIC50 4.9; human; PMID 21874153)
- citarinostat (inhibitor, inhibition; pIC50 7.3; human; PMID 27926524)
- dacinostat (inhibitor, inhibition, non-selective; pKi 8.9; human; PMID 20139990)
- domatinostat (inhibitor, inhibition; pIC50 6.4; human; PMID 32163814)
- fimepinostat (inhibitor, inhibition; pIC50 8.3; human; PMID 22693356)
- marbostat-100 (inhibitor, inhibition; pKi 6.1; human; PMID 29589441)
- martinostat (inhibitor, inhibition; pIC50 8.7; human; PMID 25203558)
- mocetinostat (inhibitor, inhibition; pKi 7.5; human; PMID 20139990)
- quisinostat (inhibitor, inhibition; pIC50 9.5; human; PMID 19861438)
- ricolinostat (inhibitor, inhibition; pIC50 7.3; human; PMID 22262760)
- santacruzamate A (inhibitor, inhibition; pIC50 9.9; human; PMID 24164245)
- scriptaid (inhibitor, inhibition; pKi 8.7; human; PMID 20139990)
- suprastat (inhibitor, inhibition; pIC50 6.8; human; PMID 32815366)
- tacedinaline (inhibitor, inhibition; pKi 6.8; human; PMID 20139990)
- trichostatin A (inhibitor, inhibition; pKi 9.2; human; PMID 20139990)